# Il2ra
Organism: Mus musculus
Protein name: Interleukin-2 receptor subunit alpha

Ligands in cell-cell communication lists:
- Il2 (Interleukin-2): listed by Baccin 2020, Cain 2020, CellTalkDB, ConnectomeDB2025, NicheNet v1, OmniPath ligrecextra, Skelly 2018, Yuzwa 2016; inferred from the human pair; stimulation; Interleukin; secreted ligand; curators' verdict: correct; PMID 26511507, 16574670, 1500859, 2487683, 3108674, 8894436, 15265897, 6815536, 1993646, 15933202, 3095922, 8580082, 1940342, 16477002, 15178252, 8960125, 3116143, 17032757, 35631447, 36459543, 8260650, 16293754, 12649439
- Icam1 (Intercellular adhesion molecule 1): listed by Baccin 2020, Cain 2020, ConnectomeDB2025, LIANA mouse consensus, NicheNet v1, OmniPath ligrecextra, Skelly 2018; inferred from the human pair; predicted; membrane ligand; curators' verdict: incorrect; PMID 1976256
- Il15 (Interleukin-15): listed by Baccin 2020, Cain 2020, CellTalkDB, LIANA mouse consensus, OmniPath ligrecextra, Skelly 2018; Interleukin; secreted ligand; curators' verdict: incorrect; PMID 7759955, 7641685, 8734356
- Il1rn (Interleukin-1 receptor antagonist protein): listed by OmniPath ligrecextra; inhibition
- Il3 (Interleukin-3): listed by CellTalkDB; PMID 29685196
- Il4 (Interleukin-4): listed by CellTalkDB; PMID 16293754
- Pik3cb (Phosphatidylinositol 4,5-bisphosphate 3-kinase catalytic subunit beta isoform): listed by NicheNet v1; predicted